Pathway: selenocysteinyl-tRNA(Sec) biosynthesis
Organism: Oryctolagus cuniculus (Rabbit)

Class: Aminoacyl-tRNA biosynthesis

Sub-pathway: L-seryl-tRNA(Sec) from L-serine and tRNA(Sec)
Step 1 of 1: Serine--tRNA ligase, cytoplasmic, gene SARS1, UniProt P13642, EC 6.1.1.11
  tRNA(Ser) + L-serine + ATP = L-seryl-tRNA(Ser) + AMP + diphosphate + H(+) [RHEA:12292]
  tRNA(Sec) + L-serine + ATP = L-seryl-tRNA(Sec) + AMP + diphosphate + H(+) [RHEA:42580]
  Location: Cytoplasm. Nucleus
